gardenoside
Homo sapiens, Comparative Toxicogenomics Database, MeSH C056587

Gardenoside results in increased expression of mRNA:
- CDKN2D, GPR18 (PMID 37588187)

Gardenoside results in decreased expression of mRNA:
- DNTT, NOTCH3 (PMID 37588187)

Gardenoside results in increased phosphorylation of protein:
- MTOR (PMID 37588187)

Interactions in context:
- gardenoside inhibits the reaction [FOXO3A protein binds to CD70 promoter] (PMID 37588187)
- gardenoside inhibits the reaction [FOXO3A protein binds to CDKN2D promoter] (PMID 37588187)
- gardenoside inhibits the reaction [FOXO3A protein binds to DNTT promoter] (PMID 37588187)
- gardenoside binds to and results in decreased activity of FOXO3A protein (PMID 37588187)
- gardenoside inhibits the reaction [FOXO3A protein binds to NOTCH3 promoter] (PMID 37588187)

Effects on cell and tissue processes:
- [gardenoside co-treated with Sirolimus] results in increased positive regulation of apoptotic process, in Cell Line, Tumor (PMID 37588187)
